Pathway figure: Triptolide signaling pathway
Paper: Triptolide Induces Apoptosis Through Fas Death and Mitochondrial Pathways in HepaRG Cell Line. Longtai You, et al. Front Pharmacol. 2018;9:813. PMC6070613, F8
Candidate Homo sapiens genes, from OCR of the figure and alias matching: FAS, BAX, CDK2
Candidate Mus musculus genes, from OCR of the figure and alias matching: Fas, Bax, Cdk2

Caption: The schematic mechanism of triptolide signaling pathway that inhibits cell growth and leads to cell death in HepaRG cells.
